microRNA: hsa-miR-320b
Species: Homo sapiens
Database: miRTarBase
Content: experimentally tested microRNA to target interactions; genes are those of the organism named

Repressed targets with strong evidence (7):
- ABCG1 (ATP binding cassette subfamily G member 1): Luciferase reporter assay, Western blotting, Microarray, Immunohistochemistry (IHC), in vitro cullelar assays, qRT-PCR (site UCCAUUCCCCUUUCUAGCUUUAACUAG); PMID 33536383
- DLX5 (distal-less homeobox 5): Luciferase reporter assay, qRT-PCR, Western blot; PMID 28025541
- EEPD1 (endonuclease/exonuclease/phosphatase family domain containing 1): Luciferase reporter assay, Western blotting, Microarray, Immunohistochemistry (IHC), qRT-PCR (site AAUCCCUUUAGCCAGAUUGCUUUUUGCAA); PMID 33536383
- FOXM1 (forkhead box M1): Luciferase reporter assay, Western blotting, Northern blotting, qRT-PCR, in vitro cullelar assays, In situ hybridization, RNA pull down assay (site CUUAGCUUGCCCCUCAGCUUUG); PMID 33782807
- MYC (MYC proto-oncogene, bHLH transcription factor): Luciferase reporter assay, qRT-PCR, Western blot (site ATGCCCCTCAACGTTAGCTTCACCAACAGGAACTATGACCTCGACTAC, ATCGGGGAGTTGGTTTCGATCACCAACAGGAACTATGACCTCGACTAC); PMID 26487644
- NOD2 (nucleotide binding oligomerization domain containing 2): Luciferase reporter assay, qRT-PCR, Western blot; PMID 26752466
- SNHG12 (small nucleolar RNA host gene 12): Luciferase reporter assay, qRT-PCR (site CTGCAAGCTGCCACTCAGCTTTC); PMID 32432698

Weak evidence from CLASH, PMID 23622248 (67):
G3BP1, RNF103, GOLPH3, GNAS, LY6G5B, MAP7D1, ATN1, RITA1, ELOA, COX6B1, ZNF600, ZNF507, EHMT2, TANGO6, EPM2AIP1, PLOD3, ATF7IP, GLUL, N4BP1, MAPK3, DCLRE1B, PURB, H2BC11, MLX, TUBB,
MKLN1, VCL, HOXC11, DNASE2, ARF1, TMEM256, EPB41, CLDN12, HNRNPUL1, SATB2, SLC23A2, H3C15, ERC1, TPI1, CMAS, PDCD11, BCL9L, DHX34, ACLY, PTP4A2, TXLNA, RBM5, UQCRC1, UBA52, MT-ND1,
ZNF581, FAM234A, PHF12, RTKN, SH3GL1, ATP5F1B, ITM2B, XPR1, VOPP1, MT-ND2, SRP68, KMT2A, TRPC4AP, CCT3, TIMELESS, CHCHD2, PPIA

Weak evidence from HITS-CLIP, PMID 19536157 (6):
- HSPA4L (heat shock protein family A (Hsp70) member 4 like)
- NQO2 (N-ribosyldihydronicotinamide:quinone dehydrogenase 2)
- PCMTD1 (protein-L-isoaspartate (D-aspartate) O-methyltransferase domain containing 1)
- EIF2B5 (eukaryotic translation initiation factor 2B subunit epsilon)
- RPS6KA1 (ribosomal protein S6 kinase A1)
- SWAP70 (switching B cell complex subunit SWAP70)

Weak evidence from HITS-CLIP, PMID 23313552 (2):
- SEC24A (SEC24 homolog A, COPII component)
- SRCAP (Snf2 related CREBBP activator protein)

Weak evidence from HITS-CLIP, PMID 23706177 (1):
ABCA2

Weak evidence from HITS-CLIP, PMID 23824327 (10):
TMEM43, TENT5B, FAM117B, ARL3, VPS45, C2CD2, ORMDL2, VPS13D, MAK16, TP73

Weak evidence from HITS-CLIP, PMID 28735896 (1):
- THRB (thyroid hormone receptor beta)

Weak evidence from PAR-CLIP, HITS-CLIP, PMID 21572407 (1):
- ULK1 (unc-51 like autophagy activating kinase 1)

Weak evidence from PAR-CLIP, PMID 20371350 (4):
ASB6, CRK, MRPS18B, TNRC6C

Weak evidence from PAR-CLIP, PMID 21572407 (9):
AIMP1, FBXO28, GTPBP2, MAPK1IP1L, RIMOC1, SRSF7, YIPF6, YOD1, ZNF267

Weak evidence from PAR-CLIP, PMID 22012620 (5):
SF3A3 ZNF148 SHLD1 ZNF451 PNN

Weak evidence from PAR-CLIP, PMID 22100165 (6):
ACP3, ACTBL2, CKS1B, CREBRF, EIF2A, SYNM

Weak evidence from PAR-CLIP, PMID 22291592 (3):
SLC25A12, ITPRIPL2, TAL1

Weak evidence from PAR-CLIP, PMID 23446348 (6):
FBXL13 KLHL15 MTRNR2L6 NPM3 SYNCRIP TPD52

Weak evidence from PAR-CLIP, PMID 23592263 (11):
ZBTB33, SEMA7A, SLC38A2, BCL7B, ARID5B, ZNF275, ARL10, TASOR2, MAX, GXYLT1, IGF2

Weak evidence from PAR-CLIP, PMID 23708386 (1):
CTRC

Weak evidence from PAR-CLIP, PMID 24398324 (1):
- DCTN5 (dynactin subunit 5)

Weak evidence from PAR-CLIP, PMID 26701625 (4):
- ADD1 (adducin 1)
- MCL1 (MCL1 apoptosis regulator, BCL2 family member)
- PFN1 (profilin 1)
- RBPJ (recombination signal binding protein for immunoglobulin kappa J region)

Weak evidence from PAR-CLIP, PMID 27292025 (4):
- ABHD12 (abhydrolase domain containing 12, lysophospholipase)
- ZNF394 (zinc finger protein 394)
- MTRNR2L8 (MT-RNR2 like 8 (pseudogene))
- MDK (midkine)
